Lysine biosynthesis in an organism that the file does not name
Subsystem of OptFlux repository model iCyj826, a genome-scale metabolic model of an organism that the file does not name. It holds 9 reactions and 9 genes.
The model file names no subsystems; reactions are grouped by the subsystem or pathway that their identifiers have in BiGG, VMH, KEGG or MetaCyc, so a group may be only a fragment of its pathway.

reaction | equation | compartment | EC | gene rule | PMID
2,3,4,5-Tetrahydrodipicolinate:NAD+ oxidoreductase | NADH + H+ + Dihydrodipicolinate -> NAD + tetrahydrodipicolinate | cytosol | 1.3.1.26 | Cyan7822_3761 | -
LL-2,6-diaminoheptanedioate:2-oxoglutarate aminotransferase | 2-Oxoglutarate + LL-2,6-Diaminopimelate <-> L-Glutamate + H2O + H+ + tetrahydrodipicolinate | cytosol | 2.6.1.83 | Cyan7822_1964 | -
2,3,4,5-Tetrahydrodipicolinate:NADP+ oxidoreductase | H+ + NADPH + Dihydrodipicolinate -> NADP + tetrahydrodipicolinate | cytosol | 1.3.1.26 | Cyan7822_3761 | -
2-Hydroxybutane-1,2,4-tricarboxylate 2-oxoglutarate-lyase | 2-Oxoglutarate + H2O + Acetyl-CoA -> H+ + CoA + Homocitrate | cytosol | 2.3.3.14 | Cyan7822_3668 | -
N-Succinyl-LL-2,6-diaminoheptanedioate amidohydrolase | H2O + N-Succinyl-L-2,6-diaminopimelate <-> Succinate + LL-2,6-Diaminopimelate | cytosol | 3.5.1.18 | Cyan7822_2053 or Cyan7822_3758 | -
LL-2,6-Diaminoheptanedioate 2-epimerase | LL-2,6-Diaminopimelate <-> meso-2,6-Diaminopimelate | cytosol | 5.1.1.7 | Cyan7822_4186 | -
meso-2,6-Diaminoheptanedioate carboxy-lyase | H+ + meso-2,6-Diaminopimelate -> CO2 + L-Lysine | cytosol | 4.1.1.20 | Cyan7822_1153 | -
UDP-N-acetylmuramoyl-L-alanyl-D-glutamate:meso-2,6- | ATP + meso-2,6-Diaminopimelate + UDP-N-acetylmuramoyl-L-alanyl-D-glutamate -> H+ + ADP + Phosphate + UDP-N-acetylmuramoyl-L-alanyl-D-gamma-glutamyl-meso-2-6-diaminopimelate | cytosol | 6.3.2.13 | Cyan7822_0796 | -
UDP-N-acetylmuramoyl-L-alanyl-D-glutamyl-meso-2,6- | ATP + Ala-Ala + UDP-N-acetylmuramoyl-L-alanyl-D-gamma-glutamyl-meso-2-6-diaminopimelate -> H+ + ADP + Phosphate + UDP-N-acetylmuramoyl-L-alanyl-D-glutamyl-6-carboxy-L-lysyl-D-alanyl- D-alanine | cytosol | 6.3.2.10 | Cyan7822_3389 | -

Genes: Cyan7822_1153, Cyan7822_4186, Cyan7822_0796, Cyan7822_3761, Cyan7822_3389, Cyan7822_1964, Cyan7822_3668, Cyan7822_2053, Cyan7822_3758